EC 2.3.1.180: beta-ketoacyl-[acyl-carrier-protein] synthase III (BRENDA) (part 1 of 12)
Reaction: acetyl-CoA + a malonyl-[acyl-carrier protein] = an acetoacetyl-[acyl-carrier protein] + CoA + CO2
Class: Transferases > Acyltransferases > Transferring groups other than aminoacyl groups
Synonyms: 3-ketoacyl acyl carrier protein synthase III, 3-ketoacyl carrier protein synthase III, 3-ketoacyl-(acyl carrier protein) synthase IIIA, 3-ketoacyl-(acyl carrier protein) synthase IIIB, 3-ketoacyl-ACP synthase III, 3-ketoacyl-acyl carrier protein synthase III, 3-ketoacyl-acyl-carrier protein synthase III, 3-oxoacyl-acyl carrier protein synthase III, 3-oxoacyl-[acyl-carrier-protein] synthase III, acetoacetyl-ACP synthase, acetyl-CoA:ACP transacylase, ACO synthase III, ACP synthase III, beta-ketoacyl (acyl carrier protein) synthase III, beta-ketoacyl acyl carrier protein synthase III, beta-ketoacyl acyl-carrier protein synthase III, beta-ketoacyl-(ACP) synthase III, beta-ketoacyl-(acyl-carrier-protein) synthase III, beta-ketoacyl-ACP III, beta-ketoacyl-ACP synthase, beta-ketoacyl-ACP synthase III, beta-ketoacyl-ACP-synthase III, beta-ketoacyl-acyl carrier protein (ACP) synthase III, beta-ketoacyl-acyl carrier protein synthase III, beta-ketoacyl-[acyl-carrier protein (ACP)] synthase III, beta-ketoacyl-[acyl-carrier-protein] synthase III, beta-ketoacyl:acyl carrier protein synthase III, beta-ketoacylacylcarrier protein synthase III, beta-ketobutyryl-ACP synthase, DpsC, ecFabH, ecKAS III, efFabH, FabH, fatty acid biosynthesis, enzyme H, fatty acid synthase type II condensing enzyme, hiFabH, initiation ketosynthase, JcKAS III, KAS III, KAS IIIA, KAS IIIB, KAS-III, KAS3a, KAS3b, KASIII, mtFabH, nmFabH, paFabH, saFabH, short-chain condensing enzyme, spFabH, spyFabH, [acyl-carrier-protein] synthase III
BRENDA pathways: lipid metabolism
KEGG pathways: Fatty acid biosynthesis
MetaCyc pathways: even iso-branched-chain fatty acid biosynthesis; fatty acid biosynthesis initiation (mitochondria); fatty acid biosynthesis initiation (type II); fatty acid salvage; mycolate biosynthesis; odd iso-branched-chain fatty acid biosynthesis; streptorubin B biosynthesis; superpathway of fatty acid biosynthesis initiation

Protein:
- Spinacia oleracea, Streptomyces glaucescens, Staphylococcus aureus, Escherichia coli, Cuphea wrightii, Streptomyces coelicolor, Mycobacterium tuberculosis, Enterococcus faecalis, Brassica napus, Nicotiana tabacum, Cuphea lanceolata, Plasmodium falciparum, Plasmodium falciparum D6, Enterococcus faecium, Haemophilus influenzae, Neisseria meningitidis, Pseudomonas aeruginosa, Streptococcus pneumoniae, Streptococcus pyogenes, Jatropha curcas, Arabidopsis thaliana, Chlorella variabilis, Streptomyces pactum, Shewanella oneidensis, Shewanella oneidensis ATCC 700550, Mycobacterium tuberculosis H37Rv, Streptomyces toxytricini, Actinomadura kijaniata, Actinomadura kijaniata SCC1256, Actinoplanes deccanensis, Corallococcus coralloides, Corallococcus coralloides B035, Dactylosporangium aurantiacum subsp. hamdenensis, Dactylosporangium aurantiacum subsp. hamdenensis NRRL 18085, Micromonospora carbonacea, Micromonospora echinospora, Micromonospora echinospora NRRL 15839, Micromonospora maris, Micromonospora maris AB-18-032, Myxococcus fulvus, Myxococcus fulvus Mxf50, Polymorphospora rubra, Polymorphospora rubra K07-0510, Pseudomonas chlororaphis subsp. aurantiaca, Pseudomonas chlororaphis subsp. aurantiaca BL915, Pseudomonas putida, Pseudomonas putida BW11M1, Streptomyces albus, Streptomyces albus XM211, Streptomyces antibioticus, Streptomyces antibioticus DSM 4072, Streptomyces antibioticus Tue2706, Streptomyces coelicolor M511, Streptomyces galilaeus, Streptomyces galilaeus 3AR-33, Streptomyces griseoruber, Streptomyces griseus, Streptomyces griseus ATCC 49344, Streptomyces nodosus subsp. asukaensis, Streptomyces pactum ATCC 27456, Streptomyces peucetius, Streptomyces roseofulvus, Streptomyces roseofulvus AM-3867, Streptomyces sp. 88-682, Streptomyces sp. A2991200, Streptomyces sp. CL190, Streptomyces sp. CM020, Streptomyces sp. KCTC 11604BP, Streptomyces sp. MA347, Streptomyces sp. NRRL 11266, Streptomyces sp. NRRL 12068, Streptomyces sp. SF2575, Streptomyces sp. SN-593, Streptomyces tendae, Streptomyces tendae HKI 017, Streptomyces viridochromogenes, Streptomyces viridochromogenes Tue57, Acinetobacter baumannii, Ralstonia solanacearum, Xanthomonas oryzae pv. oryzae [Clough 1992, Smirnova 2001, Qiu 2005, Janson 2000, He 2004, Abbadi 2000a, Florova 2002, Li 2005, Qiu 1999, Choi 2000b, Scarsdale 2001, Nie 2005, Dehesh 2001, Brueck 1996, Davies 2000, Alhamadsheh 2007a, Wang 2007, Jeong 2007, Alhamadsheh 2007b, Ashek 2007, Sachdeva 2008c, Castillo 2008, Li 2008, Matsumoto 2009, Singh 2008]
- further papers [Lee 2009c, Lv 2010, Yang 2012, Li 2011a, Li 2011b, Zhang 2011, Li 2012, Mueller 2012, Misra 2013, Abugrain 2017, Meng 2018, Patil 2016, Zhang 2019, Nofiani 2019, Lee 2018, Yu 2016, Alhamadsheh 2008]
- gene dpsC; Streptomyces peucetius [Bao 1999]
- gene fabH; Escherichia coli, Streptomyces glaucescens, Lactococcus lactis ssp. lactis, Lactococcus lactis ssp. lactis IL1403, Escherichia coli K-12, Staphylococcus aureus, Staphylococcus aureus ATCC 6538 [Verwoert 1995, Han 1998, Lai 2003, Nomura 2004, Khandekar 2000, Heath 1996, BRENDA reference 702601, Lee 2009a, Lee 2009b, Song 2014]
- gene fabH or Xoo4209; Xanthomonas oryzae pv. oryzae, Xanthomonas oryzae pv. oryzae Xoo KACC10331 [Huynh 2009]
- genes fabH1 and fabH2 encoding isozymes FabH1 and FabH2; Bacillus subtilis [Choi 2000a]
- single-copy gene fabH; Staphylococcus aureus [He 2002]
- two isozymes KAS III-1 and KAS III-2; Cuphea hookeriana [Dehesh 2001]
- wild type and C122A mtFabH proteins are overexpressed in Escherichia coli with N-terminal polyhistidine tag; Mycobacterium tuberculosis [Sachdeva 2008a]
- A0A072ZQE7 (gene fabH); Pseudomonas aeruginosa [Wang 2013]
- A0SPA8; Francisella tularensis subsp. holarctica [Wen 2009]
- B1XPH5; Synechococcus sp. [Kuo 2014]
- fabH (A8AYW5); Streptococcus gordonii, Streptococcus gordonii ATCC 35105 [Shamim 2015]
- fabH (C0LNR0) (gene fabH); Listeria monocytogenes, Listeria monocytogenes 10403S [Singh 2009]
- fabH (C5CAR9); Micrococcus luteus [Pereira 2012]
- fabH (O77078); Plasmodium falciparum [Du 2010]
- fabH (P0A3C5) (gene fabH); Streptococcus pneumoniae [Khandekar 2001, Wang 2013]
- fabH (P0A6R0); Escherichia coli [He 2004, Alhamadsheh 2007a, Ramamoorthy 2013, Mittal 2015, Zhou 2017, Cao 2016, Nofiani 2019, Yu 2016, Alhamadsheh 2008, Alhamadsheh 2007c]
- fabH (P0A6R0) (gene fabH); Escherichia coli K-12, Escherichia coli [Tsay 1992, Qiu 2001, Li 2009, Cheng 2013, Song 2014, Wang 2013, Li 2014]
- fabH (P43711) (gene fabH); Haemophilus influenzae [Wang 2013]
- fabH (P99159) (gene fabH); Staphylococcus aureus, Staphylococcus aureus N315 [Wang 2013]
- fabH (P9WNG3); Mycobacterium tuberculosis, Mycobacterium tuberculosis H37Rv [Musayev 2005, Alhamadsheh 2007a, Sachdeva 2008b, Al-Balas 2009]
- fabH (P9WNG3) (gene fabH); Mycobacterium tuberculosis, Mycobacterium tuberculosis H37Rv [Brown 2005, Veyron-Churlet 2009, Wang 2013]
- fabH (Q820T1) (gene fabH); Enterococcus faecalis, Enterococcus faecalis ATCC 700802 [Mittal 2015]
- fabH (Q8ZFT7) (gene fabH); Yersinia pestis [Nanson 2015]
- fabH (Q9CHG0); Lactococcus lactis, Lactococcus lactis IL1403 [Du 2010]
- fabH (Q9HYR2); Pseudomonas aeruginosa [Nofiani 2019]
- fabH (Q9HYR2) (gene fabH); Pseudomonas aeruginosa [Song 2014]
- fabH1 (P72392) (gene fabH); Streptomyces coelicolor, Streptomyces coelicolor A3(2) [Revill 2001]
- fabH1 (Q88YZ4) (strain L137, gene fabH); Lactiplantibacillus plantarum, Lactiplantibacillus plantarum ATCC BAA-793 [Kiatpapan 2001]
- fabHA (O34746) (gene fabH); Bacillus subtilis [Wang 2013]
- fabHA (O34746), fabHB (O07600) (fabH1 and fabH2); Bacillus subtilis, Bacillus subtilis 168 [Yu 2016]
- fabHB (O07600) (gene fabH); Bacillus subtilis, Bacillus subtilis 168 [Song 2014]
- fabHB (O07600), fabHA (O34746) (fabHB (O07600): isoform FabH2, Cf. EC 2.3.1.300; fabHA (O34746): cf. EC 2.3.1.300); Bacillus subtilis, Bacillus subtilis 168 [Choi 2000c]
- KAS III (Q9FSD6); Pisum sativum [Jones 2003]
- KAS IIIA (O48944), KAS IIIB (O48945) (KAS IIIA (O48944): isozyme KAS3a; cv. Okdong, isozyme KAS3a; KAS IIIB (O48945): isozyme KAS3b; cv. Okdong, isozyme KAS3b); Perilla frutescens [Hwang 2000]
- KAS3A (P49244), KAS3B (P49245) (KAS3A (P49244): isozyme KASIIIA, chloroplast precursor; isozyme KASIIIa; KAS3B (P49245): isozyme KASIIIB; isozyme KASIIIb); Cuphea wrightii [Abbadi 2000b]
- KASIII (A5A0S1); Helianthus annuus, Helianthus annuus CAS-6 [Gonzalez-Mellado 2010]
- Q07510; Spinacia oleracea [Dehesh 2001]

References:
[Clough 1992] Clough, R.; Matthis, A.L.; Barnum, S.R.; Jaworski, J.G. Purification and characterization of 3-ketoacyl-acyl carrier protein synthase III from spinach. A condensing enzyme utilizing acetyl-coenzyme A to initiate fatty acid synthesis (1992), J. Biol. Chem., 267, 20992-20998.
[Verwoert 1995] Verwoert, I.I.G.S.; van der Linden, K.H.; Walsh, M.C.; Nijkamp, H.J.J.; Stuitje, A.R. Modification of Brassica napus seed oil by expression of the Escherichia coli fabH gene, encoding 3-ketoacyl-acyl carrier protein synthase III (1995), Plant Mol. Biol., 27, 875-886.
[Han 1998] Han, L.; Lobo, S.; Reynolds, K.A. Characterization of beta-ketoacyl-acyl carrier protein synthase III from Streptomyces glaucescens and its role in initiation of fatty acid biosynthesis (1998), J. Bacteriol., 180, 4481-4486.
[Bao 1999] Bao, W.; Sheldon, P.J.; Hutchinson, C.R. Purification and properties of the Streptomyces peucetius DpsC beta-ketoacyl:acyl carrier protein synthase III that specifies the propionate-starter unit for type II polyketide biosynthesis (1999), Biochemistry, 38, 9752-9757.
[Choi 2000a] Choi, K.H.; Heath, R.J.; Rock, C.O. beta-ketoacyl-acyl carrier protein synthase III (FabH) is a determining factor in branched-chain fatty acid biosynthesis (2000), J. Bacteriol., 182, 365-370.
[Smirnova 2001] Smirnova, N.; Reynolds, K.A. Engineered fatty acid biosynthesis in Streptomyces by altered catalytic function of beta-ketoacyl-acyl carrier protein synthase III (2001), J. Bacteriol., 183, 2335-2342.
[Khandekar 2001] Khandekar, S.S.; Gentry, D.R.; Van Aller, G.S.; Warren, P.; Xiang, H.; Silverman, C.; Doyle, M.L.; Chambers, P.A.; Konstantinidis, A.K.; Brandt, M.; Daines, R.A.; Lonsdale, J.T. Identification, substrate specificity, and inhibition of the Streptococcus pneumoniae beta-ketoacyl-acyl carrier protein synthase III (FabH) (2001), J. Biol. Chem., 276, 30024-30030.
[He 2002] He, X.; Reynolds, K.A. Purification, characterization, and identification of novel inhibitors of the beta-ketoacyl-acyl carrier protein synthase III (FabH) from Staphylococcus aureus (2002), Antimicrob. Agents Chemother., 46, 1310-1318.
[Lai 2003] Lai, C.Y.; Cronan, J.E. beta-Ketoacyl-acyl carrier protein synthase III (FabH) is essential for bacterial fatty acid synthesis (2003), J. Biol. Chem., 278, 51494-51503.
[Brown 2005] Brown, A.K.; Sridharan, S.; Kremer, L.; Lindenberg, S.; Dover, L.G.; Sacchettini, J.C.; Besra, G.S. Probing the mechanism of the Mycobacterium tuberculosis beta-ketoacyl-ACP synthase III mtFabH: Factors influencing catalysis and substrate specificity (2005), J. Biol. Chem., 280, 32539-32547.
[Musayev 2005] Musayev, F.; Sachdeva, S.; Scarsdale, J.N.; Reynolds, K.A.; Wright, H.T. Crystal structure of a substrate complex of Mycobacterium tuberculosis beta-ketoacyl-acyl carrier protein synthase III (FabH) with lauroyl-coenzyme A (2005), J. Mol. Biol., 346, 1313-1321.
[Qiu 2005] Qiu, X.; Choudhry, A.E.; Janson, C.A.; Grooms, M.; Daines, R.A.; Lonsdale, J.T.; Khandekar, S.S. Crystal structure and substrate specificity of the beta-ketoacyl-acyl carrier protein synthase III (FabH) from Staphylococcus aureus (2005), Protein Sci., 14, 2087-2094.
[Janson 2000] Janson, C.A.; Konstantinidis, A.K.; Lonsdale, J.T.; Qiu, X. Crystallization of Escherichia coli beta-ketoacyl-ACP synthase III and the use of a dry flash-cooling technique for data collection (2000), Acta Crystallogr. Sect. D, 56, 747-748.
[He 2004] He, X.; Reeve, A.M.; Desai, U.R.; Kellogg, G.E.; Reynolds, K.A. 1,2-dithiole-3-ones as potent inhibitors of the bacterial 3-ketoacyl acyl carrier protein synthase III (FabH) (2004), Antimicrob. Agents Chemother., 48, 3093-3102.
[Kiatpapan 2001] Kiatpapan, P.; Kobayashi, H.; Sakaguchi, M.; Ono, H.; Yamashita, M.; Kaneko, Y.; Murooka, Y. Molecular characterization of Lactobacillus plantarum genes for beta-ketoacyl-acyl carrier protein synthase III (fabH) and acetyl coenzyme A carboxylase (accBCDA), which are essential for fatty acid biosynthesis (2001), Appl. Environ. Microbiol., 67, 426-433.
[Nomura 2004] Nomura, C.T.; Taguchi, K.; Taguchi, S.; Doi, Y. Coexpression of genetically engineered 3-ketoacyl-ACP synthase III (fabH) and polyhydroxyalkanoate synthase (phaC) genes leads to short-chain-length-medium-chain-length polyhydroxyalkanoate copolymer production from glucose in Escherichia coli JM109 (2004), Appl. Environ. Microbiol., 70, 999-1007.
[Khandekar 2000] Khandekar, S.S.; Konstantinidis, A.K.; Silverman, C.; Janson, C.A.; McNulty, D.E.; Nwagwu, S.; Van Aller, G.S.; Doyle, M.L.; Kane, J.F.; Qiu, X.; Lonsdale, J. Expression, purification, and crystallization of the Escherichia coli selenomethionyl beta-ketoacyl-acyl carrier protein synthase III (2000), Biochem. Biophys. Res. Commun., 270, 100-107.
[Abbadi 2000a] Abbadi, A.; Brummel, M.; Schutt, B.S.; Slabaugh, M.B.; Schuch, R.; Spener, F. Reaction mechanism of recombinant 3-oxoacyl-(acyl-carrier-protein) synthase III from Cuphea wrightii embryo, a fatty acid synthase type II condensing enzyme (2000), Biochem. J., 345, 153-160.
[Florova 2002] Florova, G.; Kazanina, G.; Reynolds, K.A. Enzymes involved in fatty acid and polyketide biosynthesis in Streptomyces glaucescens: role of FabH and FabD and their acyl carrier protein specificity (2002), Biochemistry, 41, 10462-10471.
[Revill 2001] Revill, W.P.; Bibb, M.J.; Scheu, A.K.; Kieser, H.J.; Hopwood, D.A. beta-Ketoacyl acyl carrier protein synthase III (FabH) is essential for fatty acid biosynthesis in Streptomyces coelicolor A3(2) (2001), J. Bacteriol., 183, 3526-3530.
[Li 2005] Li, Y.; Florova, G.; Reynolds, K.A. Alteration of the fatty acid profile of Streptomyces coelicolor by replacement of the initiation enzyme 3-ketoacyl acyl carrier protein synthase III (FabH) (2005), J. Bacteriol., 187, 3795-3799.
[Tsay 1992] Tsay, J.T.; Oh, W.; Larson, T.J.; Jackowski, S.; Rock, C.O. Isolation and characterization of the beta-ketoacyl-acyl carrier protein synthase III gene (fabH) from Escherichia coli K-12 (1992), J. Biol. Chem., 267, 6807-6814.
[Heath 1996] Heath, R.J.; Rock, C.O. Inhibition of beta-ketoacyl-acyl carrier protein synthase III (FabH) by acyl-acyl carrier protein in Escherichia coli (1996), J. Biol. Chem., 271, 10996-11000.
[Qiu 1999] Qiu, X.; Janson, C.A.; Konstantinidis, A.K.; Nwagwu, S.; Silverman, C.; Smith, W.W.; Khandekar, S.; Lonsdale, J.; Abdel-Meguid, S.S. Crystal structure of beta-ketoacyl-acyl carrier protein synthase III. A key condensing enzyme in bacterial fatty acid biosynthesis (1999), J. Biol. Chem., 274, 36465-36471.
[Choi 2000b] Choi, K.H.; Kremer, L.; Besra, G.S.; Rock, C.O. Identification and substrate specificity of beta-ketoacyl (acyl carrier protein) synthase III (mtFabH) from Mycobacterium tuberculosis (2000), J. Biol. Chem., 275, 28201-28207.
[Scarsdale 2001] Scarsdale, J.N.; Kazanina, G.; He, X.; Reynolds, K.A.; Wright, H.T. Crystal structure of the Mycobacterium tuberculosis beta-ketoacyl-acyl carrier protein synthase III (2001), J. Biol. Chem., 276, 20516-20522.
[Nie 2005] Nie, Z.; Perretta, C.; Lu, J.; Su, Y.; Margosiak, S.; Gajiwala, K.S.; Cortez, J.; Nikulin, V.; Yager, K.M.; Appelt, K.; Chu, S. Structure-based design, synthesis, and study of potent inhibitors of beta-ketoacyl-acyl carrier protein synthase III as potential antimicrobial agents (2005), J. Med. Chem., 48, 1596-1609.
[Qiu 2001] Qiu, X.; Janson, C.A.; Smith, W.W.; Head, M.; Lonsdale, J.; Konstantinidis, A.K. Refined structures of beta-ketoacyl-acyl carrier protein synthase III (2001), J. Mol. Biol., 307, 341-356.
[Hwang 2000] Hwang, S.K.; Hwang, Y.S. Molecular cloning and functional expression of Perilla frutescens 3-ketoacyl-(acyl carrier protein) synthase III (2000), Mol. Cells, 10, 375-381.
[Abbadi 2000b] Abbadi, A.; Brummel, M.; Spener, F. Knockout of the regulatory site of 3-ketoacyl-ACP synthase III enhances short- and medium-chain acyl-ACP synthesis (2000), Plant J., 24, 1-9.
[Dehesh 2001] Dehesh, K.; Tai, H.; Edwards, P.; Byrne, J.; Jaworski, J.G. Overexpression of 3-ketoacyl-acyl-carrier protein synthase IIIs in plants reduces the rate of lipid synthesis (2001), Plant Physiol., 125, 1103-1114.
[Brueck 1996] Brueck, F.M.; Brummel, M.; Schuch, R.; Spener, F. In-vitro evidence for feed-back regulation of beta-ketoacyl-acyl carrier protein synthase III in medium-chain fatty acid biosynthesis (1996), Planta, 198, 271-278.
[Jones 2003] Jones, A.L.; Gane, A.M.; Herbert, D.; Willey, D.L.; Rutter, A.J.; Kille, P.; Dancer, J.E.; Harwood, J.L. beta-Ketoacyl-acyl carrier protein synthase III from pea (Pisum sativum L.): properties, inhibition by a novel thiolactomycin analogue and isolation of a cDNA clone encoding the enzyme (2003), Planta, 216, 752-761.
[Davies 2000] Davies, C.; Heath, R.J.; White, S.W.; Rock, C.O. The 1.8 A crystal structure and active-site architecture of beta-ketoacyl-acyl carrier protein synthase III (FabH) from Escherichia coli (2000), Structure, 8, 185-195.
[Alhamadsheh 2007a] Alhamadsheh, M.M.; Waters, N.C.; Huddler, D.P.; Kreishman-Deitrick, M.; Florova, G.; Reynolds, K.A. Synthesis and biological evaluation of thiazolidine-2-one 1,1-dioxide as inhibitors of Escherichia coli beta-ketoacyl-ACP-synthase III (FabH) (2007), Bioorg. Med. Chem. Lett., 17, 879-883.
[Wang 2007] Wang, J.; Kodali, S.; Lee, S.H.; Galgoci, A.; Painter, R.; Dorso, K.; Racine, F.; Motyl, M.; Hernandez, L.; Tinney, E.; Colletti, S.L.; Herath, K.; Cummings, R.; Salazar, O.; Gonzalez, I.; Basilio, A.; Vicente, F.; Genilloud, O.; Pelaez, F.; Jayasuriya, H.; Young, K.; Cully, D.F.; Singh, S.B. Discovery of platencin, a dual FabF and FabH inhibitor with in vivo antibiotic properties (2007), Proc. Natl. Acad. Sci. USA, 104, 7612-7616.
[Sachdeva 2008a] Sachdeva, S.; Musayev, F.; Alhamadsheh, M.M.; Neel Scarsdale, J.; Tonie Wright, H.; Reynolds, K.A. Probing reactivity and substrate specificity of both subunits of the dimeric Mycobacterium tuberculosis FabH using alkyl-CoA disulfide inhibitors and acyl-CoA substrates (2008), Bioorg. Chem., 36, 85-90.
[Jeong 2007] Jeong, K.; Lee, J.; Kim, Y. Homology modeling and docking study of beta-ketoacyl acyl carrier protein synthase III from Enterococcus faecalis (2007), Bull. Korean Chem. Soc., 28, 1335-1340.
[Alhamadsheh 2007b] Alhamadsheh, M.M.; Musayev, F.; Komissarov, A.A.; Sachdeva, S.; Wright, H.T.; Scarsdale, N.; Florova, G.; Reynolds, K.A. Alkyl-CoA disulfides as inhibitors and mechanistic probes for FabH enzymes (2007), Chem. Biol., 14, 513-524.
[Sachdeva 2008b] Sachdeva, S.; Musayev, F.N.; Alhamadsheh, M.M.; Scarsdale, J.N.; Wright, H.T.; Reynolds, K.A. Separate entrance and exit portals for ligand traffic in Mycobacterium tuberculosis FabH (2008), Chem. Biol., 15, 402-412.
[Ashek 2007] Ashek, A.; San Juan, A.A.; Cho, S.J. HQSAR study of beta-ketoacyl-acyl carrier protein synthase III (FabH) inhibitors (2007), J. Enzyme Inhib. Med. Chem., 22, 7-14.
[Sachdeva 2008c] Sachdeva, S.; Reynolds, K.A. Mycobacterium tuberculosis beta-ketoacyl acyl carrier protein synthase III (mtFabH) assay: principles and method (2008), Methods Mol. Med., 142, 205-213.
[Castillo 2008] Castillo, Y.P.; Perez, M.A. Bacterial beta-ketoacyl-acyl carrier protein synthase III (FabH): an attractive target for the design of new broad-spectrum antimicrobial agents (2008), Mini Rev. Med. Chem., 8, 36-45.
[Li 2008] Li, J.; Li, M.; Wu, P.; Tian, C.; Jiang, H.; Wu, G. Molecular cloning and expression analysis of a gene encoding a putative beta-ketoacyl-acyl carrier protein (ACP) synthase III (KAS III) from Jatropha curcas (2008), Tree Physiol., 28, 921-927.
[Huynh 2009] Huynh, K.H.; Natarajan, S.; Song, N.H.; Ngo, P.T.; Ahn, Y.J.; Kim, J.G.; Lee, B.M.; Eo, Y.D.; Kang, L.W. Cloning, expression, crystallization and preliminary X-ray crystallographic analysis of beta-ketoacyl-ACP synthase III (FabH) from Xanthomonas oryzae pv. oryzae (2009), Acta Crystallogr. Sect. F, 65, 460-462.
[Matsumoto 2009] Matsumoto, K.; Murata, T.; Nagao, R.; Nomura, C.T.; Arai, S.; Arai, Y.; Takase, K.; Nakashita, H.; Taguchi, S.; Shimada, H. Production of short-chain-length/medium-chain-length polyhydroxyalkanoate (PHA) copolymer in the plastid of Arabidopsis thaliana using an engineered 3-ketoacyl-acyl carrier protein synthase III (2009), Biomacromolecules, 10, 686-690.
[BRENDA reference 702601] BRENDA reference 702601 
[Lee 2009a] Lee, J.Y.; Jeong, K.W.; Lee, J.U.; Kang, D.I.; Kim, Y. Novel E. coli beta-ketoacyl-acyl carrier protein synthase III inhibitors as targeted antibiotics (2009), Bioorg. Med. Chem., 17, 1506-1513.
[Lee 2009b] Lee, J.Y.; Jeong, K.W.; Shin, S.; Lee, J.U.; Kim, Y. Antimicrobial natural products as beta-ketoacyl-acyl carrier protein synthase III inhibitors (2009), Bioorg. Med. Chem., 17, 5408-5413.
[Li 2009] Li, H.Q.; Shi, L.; Li, Q.S.; Liu, P.G.; Luo, Y.; Zhao, J.; Zhu, H.L. Synthesis of C(7) modified chrysin derivatives designing to inhibit beta-ketoacyl-acyl carrier protein synthase III (FabH) as antibiotics (2009), Bioorg. Med. Chem., 17, 6264-6269.
[Singh 2008] Singh, S.; Soni, L.; Gupta, M.; Prabhakar, Y.; Kaskhedikar, S. QSAR studies on benzoylaminobenzoic acid derivatives as inhibitors of beta-ketoacyl-acyl carrier protein synthase III (2008), Eur. J. Med. Chem., 43, 1071-1080.
[Singh 2009] Singh, A.K.; Zhang, Y.M.; Zhu, K.; Subramanian, C.; Li, Z.; Jayaswal, R.K.; Gatto, C.; Rock, C.O.; Wilkinson, B.J. FabH selectivity for anteiso branched-chain fatty acid precursors in low-temperature adaptation in Listeria monocytogenes (2009), FEMS Microbiol. Lett., 301, 188-192.
[Veyron-Churlet 2009] Veyron-Churlet, R.; Molle, V.; Taylor, R.C.; Brown, A.K.; Besra, G.S.; Zanella-Cleon, I.; Fuetterer, K.; Kremer, L. The Mycobacterium tuberculosis beta-ketoacyl-acyl carrier protein synthase III activity is inhibited by phosphorylation on a single threonine residue (2009), J. Biol. Chem., 284, 6414-6424.
[Lee 2009c] Lee, P.J.; Bhonsle, J.B.; Gaona, H.W.; Huddler, D.P.; Heady, T.N.; Kreishman-Deitrick, M.; Bhattacharjee, A.; McCalmont, W.F.; Gerena, L.; Lopez-Sanchez, M.; Roncal, N.E.; Hudson, T.H.; Johnson, J.D.; Prigge, S.T.; Waters, N.C. Targeting the fatty acid biosynthesis enzyme, beta-ketoacyl-acyl carrier protein synthase III (PfKASIII), in the identification of novel antimalarial agents (2009), J. Med. Chem., 52, 952-963.
[Al-Balas 2009] Al-Balas, Q.; Anthony, N.G.; Al-Jaidi, B.; Alnimr, A.; Abbott, G.; Brown, A.K.; Taylor, R.C.; Besra, G.S.; McHugh, T.D.; Gillespie, S.H.; Johnston, B.F.; Mackay, S.P.; Coxon, G.D. Identification of 2-aminothiazole-4-carboxylate derivatives active against Mycobacterium tuberculosis H37Rv and the beta-ketoacyl-ACP synthase mtFabH (2009), PLoS ONE, 4, e5617.
[Wen 2009] Wen, L.; Chmielowski, J.N.; Bohn, K.C.; Huang, J.K.; Timsina, Y.N.; Kodali, P.; Pathak, A.K. Functional expression of Francisella tularensis FabH and FabI, potential antibacterial targets (2009), Protein Expr. Purif., 65, 83-91.
[Pereira 2012] Pereira, J.H.; Goh, E.B.; Keasling, J.D.; Beller, H.R.; Adams, P.D. Structure of FabH and factors affecting the distribution of branched fatty acids in Micrococcus luteus (2012), Acta Crystallogr. Sect. D, 68, 1320-1328.
[Du 2010] Du, Y.; Gisselberg, J.E.; Johnson, J.D.; Lee, P.J.; Prigge, S.T.; Bachmann, B.O. Lactococcus lactis fabH, encoding beta-ketoacyl-acyl carrier protein synthase, can be functionally replaced by the Plasmodium falciparum congener (2010), Appl. Environ. Microbiol., 76, 3959-3966.
[Lv 2010] Lv, P.C.; Sun, J.; Luo, Y.; Yang, Y.; Zhu, H.L. Design, synthesis, and structure-activity relationships of pyrazole derivatives as potential FabH inhibitors (2010), Bioorg. Med. Chem. Lett., 20, 4657-4660.
[Yang 2012] Yang, Y.S.; Zhang, F.; Gao, C.; Zhang, Y.B.; Wang, X.L.; Tang, J.F.; Sun, J.; Gong, H.B.; Zhu, H.L. Discovery and modification of sulfur-containing heterocyclic pyrazoline derivatives as potential novel class of beta-ketoacyl-acyl carrier protein synthase III (FabH) inhibitors (2012), Bioorg. Med. Chem. Lett., 22, 4619-4624.
[Li 2011a] Li, Z.L.; Li, Q.S.; Zhang, H.J.; Hu, Y.; Zhu, D.D.; Zhu, H.L. Design, synthesis and biological evaluation of urea derivatives from o-hydroxybenzylamines and phenylisocyanate as potential FabH inhibitors (2011), Bioorg. Med. Chem., 19, 4413-4420.
[Li 2011b] Li, H.Q.; Luo, Y.; Zhu, H.L. Discovery of vinylogous carbamates as a novel class of beta-ketoacyl-acyl carrier protein synthase III (FabH) inhibitors (2011), Bioorg. Med. Chem., 19, 4454-4459.
[Zhang 2011] Zhang, H.J.; Zhu, D.D.; Li, Z.L.; Sun, J.; Zhu, H.L. Synthesis, molecular modeling and biological evaluation of beta-ketoacyl-acyl carrier protein synthase III (FabH) as novel antibacterial agents (2011), Bioorg. Med. Chem., 19, 4513-4519.
[Li 2012] Li, Y.; Luo, Y.; Hu, Y.; Zhu, D.D.; Zhang, S.; Liu, Z.J.; Gong, H.B.; Zhu, H.L. Design, synthesis and antimicrobial activities of nitroimidazole derivatives containing 1,3,4-oxadiazole scaffold as FabH inhibitors (2012), Bioorg. Med. Chem., 20, 4316-4322.
[Mueller 2012] Mueller, A.P.; Nomura, C.T. Mutations to the active site of 3-ketoacyl-ACP synthase III (FabH) increase polyhydroxyalkanoate biosynthesis in transgenic Escherichia coli (2012), J. Biosci. Bioeng., 113, 300-306.
[Gonzalez-Mellado 2010] Gonzalez-Mellado, D.; von Wettstein-Knowles, P.; Garces, R.; Martinez-Force, E. The role of beta-ketoacyl-acyl carrier protein synthase III in the condensation steps of fatty acid biosynthesis in sunflower (2010), Planta, 231, 1277-1289.
[Cheng 2013] Cheng, K.; Xue, J.Y.; Zhu, H.L. Design, synthesis and antibacterial activity studies of thiazole derivatives as potent ecKAS III inhibitors (2013), Bioorg. Med. Chem. Lett., 23, 4235-4238.
[Song 2014] Song, X.; Yang, Y.; Zhao, J.; Chen, Y. Synthesis and antibacterial activity of cinnamaldehyde acylhydrazone with a 1,4-benzodioxan fragment as a novel class of potent beta-ketoacyl-acyl carrier protein synthase III (FabH) inhibitor (2014), Chem. Pharm. Bull., 62, 1110-1118.
[Wang 2013] Wang, Y.; Ma, S. Recent advances in inhibitors of bacterial fatty acid synthesis type II (FASII) system enzymes as potential antibacterial agents (2013), ChemMedChem, 8, 1589-1608.
[Li 2014] Li, J.R.; Li, D.D.; Wang, R.R.; Sun, J.; Dong, J.J.; Du, Q.R.; Fang, F.; Zhang, W.M.; Zhu, H.L. Design and synthesis of thiazole derivatives as potent FabH inhibitors with antibacterial activity (2014), Eur. J. Med. Chem., 75, 438-447.
[Misra 2013] Misra, N.; Patra, M.; Panda, P.; Sukla, L.; Mishra, B. Homology modeling and docking studies of FabH (beta-ketoacyl-ACP synthase III) enzyme involved in type II fatty acid biosynthesis of Chlorella variabilis: a potential algal feedstock for biofuel production (2013), J. Biomol. Struct. Dyn., 31, 241-257.
[Ramamoorthy 2013] Ramamoorthy, D.; Turos, E.; Guida, W.C. Identification of a new binding site in E. coli FabH using molecular dynamics simulations: validation by computational alanine mutagenesis and docking studies (2013), J. Chem. Inf. Model., 53, 1138-1156.
[Mittal 2015] Mittal, A.; Johnson, M.E. Conformational diversity of bacterial FabH: implications for molecular recognition specificity (2015), J. Mol. Graph. Model., 55, 115-122.
[Shamim 2015] Shamim, A.; Abbasi, S.W.; Azam, S.S. Structural and dynamical aspects of Streptococcus gordonii FabH through molecular docking and MD simulations (2015), J. Mol. Graph. Model., 60, 180-196.
[Kuo 2014] Kuo, J.; Khosla, C. The initiation ketosynthase (FabH) is the sole rate-limiting enzyme of the fatty acid synthase of Synechococcus sp. PCC 7002 (2014), Metab. Eng., 22, 53-59.
[Nanson 2015] Nanson, J.D.; Himiari, Z.; Swarbrick, C.M.; Forwood, J.K. Structural characterisation of the beta-ketoacyl-acyl carrier protein synthases, FabF and FabH, of Yersinia pestis (2015), Sci. Rep., 5, 14797.
[Abugrain 2017] Abugrain, M.E.; Brumsted, C.J.; Osborn, A.R.; Philmus, B.; Mahmud, T. A highly promiscuous beta-ketoacyl-ACP synthase (KAS) III-like protein is involved in pactamycin biosynthesis (2017), ACS Chem. Biol., 12, 362-366 .
[Meng 2018] Meng, Q.; Liang, H.; Gao, H. Roles of multiple KASIII homologues of Shewanella oneidensis in initiation of fatty acid synthesis and in cerulenin resistance (2018), Biochim. Biophys. Acta, 1863, 1153-1163 .
[Zhou 2017] Zhou, Y.; Yang, Y.S.; Song, X.D.; Lu, L.; Zhu, H.L. Study of Schiff-base-derived with dioxygenated rings and nitrogen heterocycle as potential beta-ketoacyl-acyl carrier protein synthase III (FabH) inhibitors (2017), Chem. Pharm. Bull., 65, 178-185 .
[Patil 2016] Patil, K.; Wakkar, L.; Undare, S.; Kolekar, G.; Deshmukh, M.; Choudhari, P.; Anbhule, P. Selective synthesis of 10,11-dihydrochromeno[4,3-b]chromene-6,8(7H,9H)-dione using copper oxide nanoparticles for potential inhibitors of beta-ketoacyl-[acyl-carrier-protein] synthase III of Mycobacterium tuberculosis (2016), Indian J. Chem., 55B, 1151-1159 .
[Zhang 2019] Zhang, D.; Zhang, F.; Liu, W. A KAS-III heterodimer in lipstatin biosynthesis nondecarboxylatively condenses C8 and C14 fatty acyl-CoA substrates by a variable mechanism during the establishment of a C22 aliphatic skeleton (2019), J. Am. Chem. Soc., 141, 3993-4001 .
[Cao 2016] Cao, W.; Ma, W.; Zhang, B.; Wang, X.; Chen, K.; Li, Y.; Ouyang, P. Improved pinocembrin production in Escherichia coli by engineering fatty acid synthesis (2016), J. Ind. Microbiol. Biotechnol., 43, 557-566 .
[Nofiani 2019] Nofiani, R.; Philmus, B.; Nindita, Y.; Mahmud, T. 3-Ketoacyl-ACP synthase (KAS) III homologues and their roles in natural product biosynthesis (2019), MedChemComm, 10, 1517-1530 .
[Lee 2018] Lee, W.C.; Jeong, M.C.; Lee, Y.; Kwak, C.; Lee, J.Y.; Kim, Y. Structure and substrate specificity of beta-ketoacyl-acyl carrier protein synthase III from Acinetobacter baumannii (2018), Mol. Microbiol., 108, 567-577 .
[Yu 2016] Yu, Y.; Ma, J.; Miao, X.; Wang, H. Biological function research of 3-ketoacyl ACP synthase III from different bacteria (2016), Prog. Biochem. Biophys., 43, 1004-1012 .
[Alhamadsheh 2008] Alhamadsheh, M.; Waters, N.; Sachdeva, S.; Lee, P.; Reynolds, K. Synthesis and biological evaluation of novel sulfonyl-naphthalene-1,4-diols as FabH inhibitors (2008), Bioorg. Med. Chem. Lett., 18, 6402-6405 .
[Alhamadsheh 2007c] Alhamadsheh, M.; Musayev, F.; Komissarov, A.; Sachdeva, S.; Wright, H.; Scarsdale, N.; Florova, G.; Reynolds, K. Alkyl-CoA disulfides as inhibitors and mechanistic probes for FabH enzymes (2007), Chem. Biol., 14, 513-524 .
[Choi 2000c] Choi, K.; Heath, R.; Rock, C. beta-Ketoacyl-acyl carrier protein synthase III (FabH) is a determining factor in branched-chain fatty acid biosynthesis (2000), J. Bacteriol., 182, 365-370 .